MNXR186757: reaction in the MetaNetX namespace

Reaction: D-mannose [side 1] + H(+) [side 2] + N(pros)-phospho-L-histidine residue [side 2] = alpha-D-mannose 6-phosphate [side 2] + Protein-Histidines [side 2]
Mass and charge balanced. Transport between compartments.
Compounds:
- D-mannose (MNXM1364107; chebi:4208), C6H12O6, charge 0, SMILES OC[C@H]1OC(O)[C@@H](O)[C@@H](O)[C@@H]1O
- H(+) (MNXM1; mnx:PROTON), H, charge 1, SMILES [H+]
- N(pros)-phospho-L-histidine residue (MNXM726468; chebi:64837), C6H6N3O4P*2, charge -2, SMILES [*]N[C@@H](CC1=CN=CN1P(=O)([O-])[O-])C([*])=O
- alpha-D-mannose 6-phosphate (MNXM1364108; chebi:60332), C6H11O9P, charge -2, SMILES O=P([O-])([O-])OC[C@H]1O[C@H](O)[C@@H](O)[C@@H](O)[C@@H]1O
- Protein-Histidines (MNXM680853; seedM:cpd27934), C6H8N3O*2, charge 1, SMILES [*][NH2+][C@@H](CC1=CNC=N1)C([*])=O

The same reaction in each source database:
- ModelSEED rxn46234: D-Mannose [outside] + PTSH-PHOSPHORYLATED [inside] = D-mannose-6-phosphate [inside] + Protein-Histidines [inside]
